# Il20ra+Il20rb
Organism: Mus musculus

Ligands in cell-cell communication lists:
Il19 (Interleukin-19): listed by CellChatDB v2, LIANA mouse consensus; IL10 signalling; secreted signaling; KEGG: mmu04060
Il20 (Interleukin-20): listed by CellChatDB v2, LIANA mouse consensus; IL10 signalling; secreted signaling; KEGG: mmu04060
Il24 (Interleukin-24): listed by CellChatDB v2, LIANA mouse consensus; IL10 signalling; secreted signaling; KEGG: mmu04060